Reaction: emodin dianthrone (MNXM11487) + O2 (MNXM735438) = 1,3,4,6,8,15-Hexahydroxy-10,13-dimethyl-dibenzo[a,o]perylene-7,16-dione (MNXM1366940) + 2 H2O (WATER)
Not balanced or not checked.

The same reaction in each source database:
- ModelSEED: O2 + emodin dianthrone = 2 H2O + 1,3,4,6,8,15-Hexahydroxy-10,13-dimethyl-dibenzo[a,o]perylene-7,16-dione

Names: RXN-9072.c

Source identifiers: ModelSEED rxn25350
MetaNetX MNXR177393
